# effector protein HopD2
KEGG ortholog K23866
Symbol: hopD2
EC: 3.1.3.48

Pathways
- Plant-pathogen interaction (map04626)

Functional classification
- Enzymes > 3. Hydrolases > 3.1  Acting on ester bonds > 3.1.3  Phosphoric-monoester hydrolases > 3.1.3.48  protein-tyrosine-phosphatase

Cross-references
- GO: 0004725

References
- Espinosa A et al. The Pseudomonas syringae type III-secreted protein HopPtoD2 possesses protein tyrosine phosphatase activity and suppresses programmed cell death in plants. Mol Microbiol 49:377-87 (2003) doi:10.1046/j.1365-2958.2003.03588.x
